Kcnj8, Abcc9 mouse PMID:30089727
GO-CAM causal activity model. Organism: Mus musculus.

Activities:
1. activity of Kcnj8 [PMID 30089727]
   occurs in: vascular associated smooth muscle cell [PMID 30089727]
   is causally upstream of or within action potential [PMID 30089727]
2. activity of Abcc9 [PMID 30089727]
   occurs in: vascular associated smooth muscle cell [PMID 30089727]
   is causally upstream of or within action potential [PMID 30089727]
3. activity of Abcc9 [PMID 30089727]
   occurs in: regular ventricular cardiac myocyte [PMID 30089727]
   is causally upstream of or within response to ATP [PMID 30089727]
4. activity of Kcnj8 [PMID 30089727]
   is causally upstream of or within heart morphogenesis [PMID 30089727]
5. activity of Abcc9 [PMID 30089727]
   is causally upstream of or within heart morphogenesis [PMID 30089727]
6. activity of Kcnj8 [PMID 30089727]
   is causally upstream of or within blood vessel development [PMID 30089727]
7. activity of Abcc9 [PMID 30089727]
   is causally upstream of or within blood vessel development [PMID 30089727]
8. activity of Abcc9 [PMID 30089727]
   is causally upstream of or within regulation of blood pressure [PMID 30089727]
9. activity of Kcnj8 [PMID 30089727]
   is causally upstream of or within regulation of blood pressure [PMID 30089727]
10. activity of Kcnj8 [PMID 30089727]
   is causally upstream of or within circulatory system development [PMID 30089727]
11. activity of Abcc9 [PMID 30089727]
   is causally upstream of or within circulatory system development [PMID 30089727]

Gene products: Abcc9, Kcnj8